Organism: Xanthomonas campestris pv. campestris (strain ATCC 33913 / DSM 3586 / NCPPB 528 / LMG 568 / P 25)

Sub-pathway: (R)-pantoate from 3-methyl-2-oxobutanoate
Step 1 of 2: 3-methyl-2-oxobutanoate hydroxymethyltransferase, gene panB (XCC1768), UniProt Q8P9T0, EC 2.1.2.11
  (6R)-5,10-methylene-5,6,7,8-tetrahydrofolate + 3-methyl-2-oxobutanoate + H2O = 2-dehydropantoate + (6S)-5,6,7,8-tetrahydrofolate [RHEA:11824]
  Cofactors: Mg(2+)
  Location: Cytoplasm
  Function: Catalyzes the reversible reaction in which hydroxymethyl group from 5,10-methylenetetrahydrofolate is transferred onto alpha-ketoisovalerate to form ketopantoate.
  Evidence for the pathway: by sequence model

Sub-pathway: beta-alanine from L-aspartate
Step 1 of 1: Aspartate 1-decarboxylase, gene panD (XCC1770), UniProt Q8P9S8, EC 4.1.1.11
  L-aspartate + H(+) = beta-alanine + CO2 [RHEA:19497]
  Cofactors: pyruvate
  Location: Cytoplasm
  Evidence for the pathway: by sequence model

Sub-pathway: (R)-pantothenate from (R)-pantoate and beta-alanine
Step 1 of 1: Pantothenate synthetase, gene panC (XCC1769), UniProt Q8P9S9, EC 6.3.2.1
  (R)-pantoate + beta-alanine + ATP = (R)-pantothenate + AMP + diphosphate + H(+) [RHEA:10912]
  Location: Cytoplasm
  Evidence for the pathway: by sequence model

Pathway: (R)-pantothenate biosynthesis (cofactor biosynthesis) in Xanthomonas campestris pv. campestris (strain ATCC 33913 / DSM 3586 / NCPPB 528 / LMG 568 / P 25).
